2-Methylnaphthalene (cpd09801) in ModelSEED biochemistry

formula C11H10, charge 0, mass 142.0; SMILES Cc1ccc2ccccc2c1; InChIKey QIMMUPPBPVKWKM-UHFFFAOYSA-N

Synonyms: beta-Methylnaphthalene; beta-methylnaphthalene

KEGG C14098; MetaCyc CPD-22755

Formed in:
- H2O + NAD + (2-Naphthyl)methanol => NADH + O2 + ADP + 2-Methylnaphthalene (rxn31719, EC 1.14.13.-)
Consumed in:
- Fumarate + 2-Methylnaphthalene <=> Naphthyl-2-methyl-succinic acid (rxn04712, EC 4.1.99.-)
- NADH + O2 + H+ + 2-Methylnaphthalene => H2O + NAD + (2-Naphthyl)methanol (rxn04735, EC 1.14.13.-)
- NADH + O2 + H+ + 2-Methylnaphthalene => NAD + cis-1,2-Dihydroxy-1,2-dihydro-7-methylnaphthalene (rxn04746, EC 1.14.12.12)